Curated chemical-gene interactions, Comparative Toxicogenomics Database
Organism: Rattus norvegicus

Effects on cell and tissue processes:
- the compound promotes the reaction [gamma-Aminobutyric Acid results in increased positive regulation of GABA-A receptor activity], in Oocytes (PMID 10361687)

Compound: Perfume (MeSH D010476)
